A KEGG ortholog group

## Functional classification
* KEGG Orthology (KO) > Not Included in Pathway or Brite > Unclassified: genetic information processing > Others

Name of this ortholog: predicted type IV restriction endonuclease
KEGG ortholog K07504

## Cross-references
* COG: COG2810
